Reaction: 4alpha-hydroxymethyl-4beta-methyl-5alpha-cholest-7-en-3beta-ol (MNXM1370954) + NADP(+) (MNXM5) + H2O (WATER) = H(+) (MNXM1) + 4,4-dimethyl-5alpha-cholest-7-en-3beta-ol (MNXM728180) + O2 (MNXM735438) + NADPH (MNXM738702)
Mass and charge balanced.
Compounds:
- 4alpha-hydroxymethyl-4beta-methyl-5alpha-cholest-7-en-3beta-ol (MNXM1370954; chebi:146140), C29H50O2, charge 0, SMILES CC(C)CCC[C@@H](C)[C@H]1CC[C@H]2C3=CC[C@H]4[C@](C)(CO)[C@@H](O)CC[C@]4(C)[C@H]3CC[C@]12C
- NADP(+) (MNXM5; chebi:58349), C21H25N7O17P3, charge -3, SMILES NC(=O)C1=CC=C[N+]([C@@H]2O[C@H](COP(=O)([O-])OP(=O)([O-])OC[C@H]3O[C@@H](N4C=NC5=C4N=CN=C5N)[C@H](OP(=O)([O-])[O-])[C@@H]3O)[C@@H](O)[C@H]2O)=C1
- H2O (WATER; mnx:WATER), H2O, charge 0, SMILES [H]O[H]
- H(+) (MNXM1; mnx:PROTON), H, charge 1, SMILES [H+]
- 4,4-dimethyl-5alpha-cholest-7-en-3beta-ol (MNXM728180; chebi:16455), C29H50O, charge 0, SMILES CC(C)CCC[C@@H](C)[C@H]1CC[C@H]2C3=CC[C@H]4C(C)(C)[C@@H](O)CC[C@]4(C)[C@H]3CC[C@]12C
- O2 (MNXM735438; chebi:15379), O2, charge 0, SMILES O=O
- NADPH (MNXM738702; chebi:57783), C21H26N7O17P3, charge -4, SMILES NC(=O)C1=CN([C@@H]2O[C@H](COP(=O)([O-])OP(=O)([O-])OC[C@H]3O[C@@H](N4C=NC5=C4N=CN=C5N)[C@H](OP(=O)([O-])[O-])[C@@H]3O)[C@@H](O)[C@H]2O)C=CC1

The same reaction in each source database:
- ModelSEED: NADPH + O2 + H+ + 4,4-Dimethyl-5alpha-cholest-7-en-3beta-ol = H2O + NADP + 4beta-Hydroxymethyl-4alpha-methyl-5alpha-cholest-7-en-3beta-ol

Names: 4,4-dimethyl-5a-cholest-7-en-3b-ol,hydrogen-donor:oxygen oxidoreductase (hydroxylating); 4,4-dimethyl-5alpha-cholest-7-en-3beta-ol,NAD(P)H:oxygen oxidoreductase (hydroxylating); 4,4-dimethyl-5alpha-cholest-7-en-3beta-ol,hydrogen-donor:oxygen oxidoreductase (hydroxylating); 4-methylsterol oxidase; R05736; methylsterol hydroxylase; methylsterol monooxygenase; 1.14.13.72-RXN.r.maizeexp.NADP_NADPH
EC numbers: 1.14.13.72 (Transferred entry: 1.14.18.9)
Source identifiers: ModelSEED rxn04001, ModelSEED rxn37881
MetaNetX MNXR109792
